Phorbol Esters
Rattus norvegicus, Comparative Toxicogenomics Database, MeSH D010703

Phorbol Esters affects the localization of protein:
- Abcb11 (PMID 14679204)

Phorbol Esters results in increased expression of mRNA:
- Tnfrsf12a (PMID 20082609)

Phorbol Esters results in decreased phosphorylation of protein:
- Vasp (PMID 16940222)

Interactions in context:
- Phorbol Esters affects the localization of and results in increased activity of PRKCA protein (PMID 14679204)
- Phorbol Esters affects the localization of and results in increased activity of PRKCE protein (PMID 14679204)
- Nebivolol inhibits the reaction [Phorbol Esters results in decreased phosphorylation of VASP protein] (PMID 16940222)
